CROHN_IEC (part 1 of 4)
Organism: Homo sapiens
SIGNOR pathway: SIGNOR-CROHN_IEC

Causal relations, from stimulus to outcome:
CHUK (Inhibitor of nuclear factor kappa-B kinase subunit alpha) is a component of IKK-complex (complex).
  Evidence (PMID 20300203; Homo sapiens): The kinase(s) responsible for the phosphorylation of the ikb inhibitors remained elusive for many years, until the biochemical purification of a cytoplasmic high-molecular weight complex migrating around 700900 kda and containing two related catalytic subunits, ikkalfa and ikkbeta.

STAT3 (Signal transducer and activator of transcription 3) is a component of SMAD2/STAT3/EP300 (complex).
  Evidence (PMID 26194464; Homo sapiens): Thus, pSmad2L (Ser255) forms complex with p300 and STAT3 to bind to the proximal promoter of the Rorc and Il17a genes.

SMAD2 (SMAD family member 2) is a component of SMAD2/STAT3/EP300 (complex).
  Evidence (PMID 26194464; Homo sapiens): Thus, pSmad2L (Ser255) forms complex with p300 and STAT3 to bind to the proximal promoter of the Rorc and Il17a genes.

IKBKG (NF-kappa-B essential modulator) is a component of IKK-complex (complex); acting in IKK-complex; target in IKK-complex.
  Evidence (PMID 12192055; Homo sapiens): The n-terminal domain of ikkgamma is required both for the binding of ikkalfa and ikkbeta and their assembly into a high-molecular-weight complex essential for activation
  Evidence (PMID 19666475; Mus musculus): Proinflammatory NF-kappaB activation requires the IkappaB (inhibitor of NF-kappaB) kinase (IKK) complex that contains two catalytic subunits named IKKalpha and IKKbeta and a regulatory subunit named NF-kappaB essential modulator (NEMO).

IKBKB (Inhibitor of nuclear factor kappa-B kinase subunit beta) is a component of IKK-complex (complex).
  Evidence (PMID 20300203; Homo sapiens): The kinase(s) responsible for the phosphorylation of the ikb inhibitors remained elusive for many years, until the biochemical purification of a cytoplasmic high-molecular weight complex migrating around 700900 kda and containing two related catalytic subunits, ikkalfa and ikkbeta.

NFKB1 (Nuclear factor NF-kappa-B p105 subunit) is a component of NfKb-p65/p50 (complex).
  Evidence (PMID 9450761; Homo sapiens): Here we report the crystal structure at 2.9 a resolution of the p50/p65 heterodimer bound to the kappab dna

ATG16L1 (Autophagy-related protein 16-1) is a component of ATG12/5/16L1 (complex).
  Evidence (PMID 18321988; Homo sapiens, HEK-293 cell): Atg12 is conjugated to atg5 and forms an approximately 800-kda protein complex with atg16l (referred to as atg16l complex).

TLR4 (Toll-like receptor 4) up-regulates the activity of TLR4 by binding.
  Evidence (PMID 22664090; Mus musculus): To initiate the innate immune response, Toll-like receptors (TLRs) associate with cytoplasmic adaptor proteins through TIR (Toll/interleukin-1 receptor) domain interactions. The four principal signaling adaptor proteins include MyD88, MAL, TRIF and TRAM, and the fifth protein SARM, involved in negative regulation of TLR pathways, is usually considered a part of the TIR domain-containing adaptor protein group

TLR4 up-regulates TLR4 by binding.
  Evidence (PMID 24352680; Homo sapiens): Upon activation, tlrs hetero- or homodimerize inducing the recruitment of adaptor proteins via the cytoplasmic tir domain

TLR4 up-regulates the activity of MYD88 by binding.
  Evidence (PMID 22664090; Mus musculus): To initiate the innate immune response, Toll-like receptors (TLRs) associate with cytoplasmic adaptor proteins through TIR (Toll/interleukin-1 receptor) domain interactions. The four principal signaling adaptor proteins include MyD88, MAL, TRIF and TRAM, and the fifth protein SARM, involved in negative regulation of TLR pathways, is usually considered a part of the TIR domain-containing adaptor protein group

TLR4 up-regulates TICAM2 by binding.
  Evidence (PMID 18221795; Homo sapiens): Mappit analysis of early toll-like receptor signalling events.

TLR4 up-regulates the activity of MAPK14 by phosphorylation.
  Evidence (PMID 28137827; Homo sapiens): Binding of S100A9 to TLR4 stimulates the phosphorylation of JNK, ERK1/2, and p38 MAPK, which leads to the activation of c-Jun, CREB, and NF-κB. Activation of neutrophils by S100A9 also proceeds via p38 MAPK, JNK, and ERK1/2 phosphorylation.

TLR4 up-regulates TIRAP by binding.
  Evidence (PMID 11544529; Homo sapiens): Mal (myd88-adapter-like) is required for toll-like receptor-4 signal transduction.

TLR4 up-regulates the activity of p38 (protein family) by phosphorylation.
  Evidence (PMID 28137827; Homo sapiens): Binding of S100A9 to TLR4 stimulates the phosphorylation of JNK, ERK1/2, and p38 MAPK, which leads to the activation of c-Jun, CREB, and NF-κB. Activation of neutrophils by S100A9 also proceeds via p38 MAPK, JNK, and ERK1/2 phosphorylation.

TLR4 up-regulates the activity of TICAM1 by binding.
  Evidence (PMID 22664090; Mus musculus): To initiate the innate immune response, Toll-like receptors (TLRs) associate with cytoplasmic adaptor proteins through TIR (Toll/interleukin-1 receptor) domain interactions. The four principal signaling adaptor proteins include MyD88, MAL, TRIF and TRAM, and the fifth protein SARM, involved in negative regulation of TLR pathways, is usually considered a part of the TIR domain-containing adaptor protein group

TLR4 up-regulates the activity of JNK (protein family) by phosphorylation.
  Evidence (PMID 28137827; Homo sapiens): Binding of S100A9 to TLR4 stimulates the phosphorylation of JNK, ERK1/2, and p38 MAPK, which leads to the activation of c-Jun, CREB, and NF-κB. Activation of neutrophils by S100A9 also proceeds via p38 MAPK, JNK, and ERK1/2 phosphorylation.

TLR4 up-regulates the activity of TIRAP by binding.
  Evidence (PMID 11544529; Homo sapiens, HEK-293 cell): Here we describe a protein, Mal (MyD88-adapter-like), which joins MyD88 as a cytoplasmic TlR-domain-containing protein in the human genome. Mal activates NF-_B, Jun amino-terminal kinase and extracellular signal-regulated kinase-1 and -2.

TLR4 up-regulates the activity of JUN (indirect).
  Evidence (PMID 19592489; Homo sapiens, macrophage): The transcription factor AP-1 consists of a variety of dimers composed of members of the Jun, Fos, and ATF families of proteins. The Jun proteins can both homo- and heterodimerize with Fos members to form transcriptionally active complexes. The stimulation of macrophage TLR4 receptor rapidly activates not only the NF-kappaB pathway but also MAPK pathways, including JNK, ERK, and p38. Many of the downstream targets of MAPK pathways are transcription factors that include c-Jun.

TLR4 up-regulates the activity of NfKb-p65/p50 (complex) (indirect).
  Evidence (PMID 7635431; Homo sapiens, macrophage): The activation of NF-kB is triggered by different stimuli, eg., lipopolysaccharides (LPSs), muramyl peptides, viruses,e inflammatory cytokines tumor necrosis factor-alpha(TNF-a) and interleukin (IL)-1b, irradiation, and reactive xygen intermediates (H2O2).

IFNG (Interferon gamma) up-regulates the activity of IL6 by transcriptional regulation (indirect).
  Evidence (PMID 9198002; Homo sapiens, keratinocyte cell line): IFN-gamma (10-50 ng/ml) induced IL-6 and IL-8 production dose dependently.

IFNG increases the expression of NOD2 by transcriptional regulation (indirect).
  Evidence (PMID 18647246; Homo sapiens, BEAS-2B/BBM cell): NOD2, toll-like receptor 4 (TLR4) and the adapter protein receptor-interacting protein 2 (RIP2) are induced by tumor-necrosis factor-alpha (TNF-alpha) and interferon-gamma (IFN-gamma) in the bronchial epithelial cell line BEAS-2B.

IFNG down-regulates the activity of NfKb-p65/p50 (complex) (indirect).
  Evidence (PMID 23667107; Mus musculus): Early inhibition of IL-1β expression by IFN-γ is mediated by impaired binding of NF-κB to the IL-1β promoter but is independent of nitric oxide.

IFNG up-regulates Inflammation (phenotype) (indirect).
  Evidence (PMID 18231581; Homo sapiens): Induction and over-production of proinflammatory cytokines and chemokines, such as IL-6, IL-8, TNF-a and INF-c, were considered to be main mediators in the pathogenesis of SARS

IFNG increases the expression of RIPK2 by transcriptional regulation (indirect).
  Evidence (PMID 18647246; Homo sapiens): NOD2, toll-like receptor 4 (TLR4) and the adapter protein receptor-interacting protein 2 (RIP2) are induced by tumor-necrosis factor-alpha (TNF-alpha) and interferon-gamma (IFN-gamma) in the bronchial epithelial cell line BEAS-2B.

MAPK3 (Mitogen-activated protein kinase 3) up-regulates the activity of MAPK3 by phosphorylation at Thr207 (FLTEYVAtRWYRAPE), Tyr204 (HTGFLTEyVATRWYR), Thr202 (HDHTGFLtEYVATRW).
  Evidence (PMID 19060905; Homo sapiens, heart): Here we show that autophosphorylation of erk1/2 on thr188 directs erk1/2 to phosphorylate nuclear targets known to cause cardiac hypertrophy.
  Evidence (PMID 1712480): Microtubule-associated protein 2 kinases, ERK1 and ERK2, undergo autophosphorylation on both tyrosine and threonine residues: implications for their mechanism of activation. 

MAPK3 up-regulates the activity of RPS6KA5 by phosphorylation at Ser376 (EKLFQGYsFVAPSIL).
  Evidence (PMID 15568999): In the present study, we show that, in addition to being phosphorylated on Thr-581 and Ser-360 by ERK1/2 or p38, MSK1 can autophosphorylate on at least six sites: Ser-212, Ser-376, Ser-381, Ser-750, Ser-752 and Ser-758. Of these sites, the N-terminal T-loop residue Ser-212 and the 'hydrophobic motif' Ser-376 are phosphorylated by the C-terminal kinase domain of MSK1, and their phosphorylation is essential for the catalytic activity of the N-terminal kinase domain of MSK1

MAPK3 up-regulates STAT3 by phosphorylation at Tyr705 (DPGSAAPyLKTKFIC), Ser727 (NTIDLPMsPRTLDSL).
  Evidence (PMID 19723038; Homo sapiens): The activation of stat-3 is regulated by phosphorylation of tyrosine 705 by receptor and nonreceptor protein tyrosine kinases these include epidermal growth factor receptor (egfr) kinase,92 src,5 janus-activated kinases (jak), and extracellular signal-regulated kinase (erk)a constitutively active galpha16 mutant, galpha16ql, stimulated stat3-dependent luciferase activity as well as the phosphorylation of stat3 at both tyr705 and ser727. Galpha16ql-induced stat3 activation was enhanced by overexpression of extracellular signal-regulated kinase 1 (erk1
  Evidence (PMID 14551213; Homo sapiens, leukemia cell, kidney): The activation of stat-3 is regulated by phosphorylation of tyrosine 705 by receptor and nonreceptor protein tyrosine kinases these include epidermal growth factor receptor (egfr) kinase,92 src,5 janus-activated kinases (jak), and extracellular signal-regulated kinase (erk)a constitutively active galpha16 mutant, galpha16ql, stimulated stat3-dependent luciferase activity as well as the phosphorylation of stat3 at both tyr705 and ser727. Galpha16ql-induced stat3 activation was enhanced by overexpression of extracellular signal-regulated kinase 1 (erk1

MAPK3 down-regulates SMAD3 by phosphorylation.
  Evidence (PMID 10197981; Homo sapiens, lung, breast): These results suggest that oncogenic ras, acting through mek1 and erk kinases, induces the phosphorylation of smad2 and smad3.

MAPK3 up-regulates SMAD2 by phosphorylation at Ser250 (TGSPAELsPTTLSPV), Thr220 (QSNYIPEtPPPGYIS), Ser255 (ELSPTTLsPVNHSLD), Ser245 (NQSMDTGsPAELSPT), Thr8 (MSSILPFtPPVVKRL).
  Evidence (PMID 12193595; Homo sapiens, lung): These results suggest that oncogenic ras, acting through mek1 and erk kinases, induces the phosphorylation of smad2 and smad3 .we show that phosphorylation of smad2, a mediator of the activin/transforming growth factor-beta signal, by activated extracellular signal-regulated kinase 1 (erk1) increases the amount of smad2 protein and leads to enhanced transcriptional activity
  Evidence (PMID 10197981; Homo sapiens, lung, breast): These results suggest that oncogenic ras, acting through mek1 and erk kinases, induces the phosphorylation of smad2 and smad3 .we show that phosphorylation of smad2, a mediator of the activin/transforming growth factor-beta signal, by activated extracellular signal-regulated kinase 1 (erk1) increases the amount of smad2 protein and leads to enhanced transcriptional activity
  Evidence (PMID 19115199; Homo sapiens): These results suggest that oncogenic ras, acting through mek1 and erk kinases, induces the phosphorylation of smad2 and smad3 .we show that phosphorylation of smad2, a mediator of the activin/transforming growth factor-beta signal, by activated extracellular signal-regulated kinase 1 (erk1) increases the amount of smad2 protein and leads to enhanced transcriptional activity

MAPK3 up-regulates the activity of STAT3 by phosphorylation at Ser727 (NTIDLPMsPRTLDSL).
  Evidence (PMID 14551213; Homo sapiens, HEK-293 cell): The hematopoietic-specific Galpha16 protein has recently been shown to mediate receptor-induced activation of the signal transducer and activator of transcription 3 (STAT3). In the present study, we have delineated the mechanism by which Galpha16 stimulates STAT3 in human embryonic kidney 293 cells. A constitutively active Galpha16 mutant, Galpha16QL, stimulated STAT3-dependent luciferase activity as well as the phosphorylation of STAT3 at both Tyr705 and Ser727. Galpha16QL-induced STAT3 activation was enhanced by overexpression of extracellular signal-regulated kinase 1 (ERK1),

MAPK3 down-regulates SMAD2 by phosphorylation.
  Evidence (PMID 10197981; Homo sapiens): These results suggest that oncogenic ras, acting through mek1 and erk kinases, induces the phosphorylation of smad2 and smad3

MAPK3 up-regulates JUN by phosphorylation at Ser73 (VGLLKLAsPELERLI), Ser63 (KNSDLLTsPDVGLLK).
  Evidence (PMID 12169099; Homo sapiens): Up-regulation of c-jun mrna in cardiac myocytes requires the extracellular signal-regulated kinase cascade, but c-jun n-terminal kinases are required for efficient up-regulation of c-jun protein.

MAPK3 destabilizes FOXO (protein family) by phosphorylation at Ser294 (QLSKWPGsPTSRSSD), Ser425 (TKGSGLGsPTSSFNS), Ser344 (QDDDAPLsPMLYSSS).
  Evidence (PMID 19282669; Homo sapiens): Phosphorylation of foxo3a by erk1/2 at residues ser 294, ser 344 and ser 425 increases foxo3amdm2 interaction and enhances foxo3a degradation via an mdm2-dependent ubiquitin-proteasome pathway

MAPK3 up-regulates NOS2 by phosphorylation at Ser745 (KSRQNLQsPTSSRAT).
  Evidence (PMID 17804409; Homo sapiens, HEK-293 cell): Erk phosphorylated inos on ser745. Mutation of ser745 to ala did not affect basal inos activity but eliminated inos phosphorylation and activation in response to b1r agonist.

MAPK3 up-regulates the activity of SMAD2 by phosphorylation at Thr8 (MSSILPFtPPVVKRL).
  Evidence (PMID 19115199; Homo sapiens): These results suggest that oncogenic ras, acting through mek1 and erk kinases, induces the phosphorylation of smad2 and smad3 .we show that phosphorylation of smad2, a mediator of the activin/transforming growth factor-beta signal, by activated extracellular signal-regulated kinase 1 (erk1) increases the amount of smad2 protein and leads to enhanced transcriptional activity
  Evidence (PMID 10197981; Homo sapiens, lung, breast): These results suggest that oncogenic ras, acting through mek1 and erk kinases, induces the phosphorylation of smad2 and smad3 .we show that phosphorylation of smad2, a mediator of the activin/transforming growth factor-beta signal, by activated extracellular signal-regulated kinase 1 (erk1) increases the amount of smad2 protein and leads to enhanced transcriptional activity
  Evidence (PMID 12193595; Homo sapiens): We show that phosphorylation of Smad2, a mediator of the activin/transforming growth factor-beta signal, by activated extracellular signal-regulated kinase 1 (ERK1) increases the amount of Smad2 protein and leads to enhanced transcriptional activity.[] A site of ERK-dependent phosphorylation on Smad2 was located to Thr8

MAPK3 up-regulates TP53 by phosphorylation at Ser15 (PSVEPPLsQETFSDL).
  Evidence (PMID 12955074; Homo sapiens): Mutant p53 is constitutively phosphorylated at serine 15 in uv-induced mouse skin tumors: involvement of erk1/2 map kinase.

MAPK3 down-regulates GSK3B by phosphorylation at Thr43 (KVTTVVAtPGQGPDR).
  Evidence (PMID 16039586; Homo sapiens, breast cancer cell, kidney cancer cell): Erk, which is activated by hbx, associates with gsk-3beta through a docking motif ((291)fkfp) of gsk-3beta and phosphorylates gsk-3beta at the (43)thr residue, which primes gsk-3beta for its subsequent phosphorylation at ser9 by p90rsk, resulting in inactivation of gsk-3beta and upregulation of beta-catenin.

MAPK3 up-regulates RPS6KA5 by phosphorylation at Thr581 (PDNQPLKtPCFTLHY), Ser360 (TEMDPTYsPAALPQS).
  Evidence (PMID 15568999; Homo sapiens): In the present study, we show that, in addition to being phosphorylated on thr-581 and ser-360 by erk1/2 or p38, msk1 can autophosphorylate on at least six sites: ser-212, ser-376, ser-381, ser-750, ser-752 and ser-758.

MAPK3 down-regulates the activity of GSK3B by phosphorylation at Ser9 (SGRPRTTsFAESCKP).
  Evidence (PMID 28646232; Mus musculus, MEF cell): We demonstrate that insulin-mediated activation of ERK1/2 results in phosphorylation of GSK3β at S9 independently of Akt/mTORC1 activity in Tsc2 null mouse embryonic fibroblasts. In addition, we show that inhibition of ERK1/2 rescues GSK3β activity and restores protein synthesis in Tsc2 −/− MEFs to normal levels

CLIP1 (CAP-Gly domain-containing linker protein 1) down-regulates the activity of TIRAP by binding.
  Evidence (PMID 29222167; Homo sapiens, HEK-293FT cell): CLIP170 promotes ubiquitination and degradation of TIRAP

TGFBR1 (TGF-beta receptor type-1) up-regulates the activity of SMAD2 by phosphorylation at Ser467 (SVRCSSMs), Ser465 (SPSVRCSsMS).
  Evidence (PMID 9346908; Chlorocebus aethiops): Recently, it was demonstrated that Smad2 interacts transiently with and is a direct substrate of the transforming growth factor-beta (TGF-beta) type I receptor, TbetaRI. Phosphorylation sites on Smad2 were localized to a carboxyl-terminal fragment containing three serine residues at positions 464, 465, and 467. These results indicate that receptor-dependent phosphorylation of Smad2 on serines 465 and 467 is required in mammalian cells to permit association with Smad4 and to propagate TGF-_ signals.
  Evidence (PMID 10973958; Homo sapiens, macrophage): The pathway restricted (r)Smads (e.g. Smad1, 2, 3, and 5) are serine/threonine kinase activated proteins that interact in an unphosphorylated state with a TGF-b superfamily receptor. Upon ligand binding they are phosphorylated by the receptor and released.
  Evidence (PMID 9346908; Chlorocebus aethiops, COS-1 cell): Recently, it was demonstrated that Smad2 interacts transiently with and is a direct substrate of the transforming growth factor-_ (TGF-_) type I receptor, T_RI. Phosphorylation sites on smad2 were localized to a carboxyl-terminal fragment containing three serine residues at positions 464, 465, and 467. In this report, we show that T_RI specifically phosphorylates Smad2 on serines 465 and 467.These results indicate that receptor-dependent phosphorylation of Smad2 on serines 465 and 467 is required in mammalian cells to permit association with Smad4 and to propagate TGF-_ signals.

TGFBR1 up-regulates the activity of TRAF6 by binding.
  Evidence (PMID 18758450; Homo sapiens, HEK-293T cell): Here we report that the ubiquitin ligase (e3) traf6 interacts with a consensus motif present in tbetari. The tbetari-traf6 interaction is required for tgf-beta-induced autoubiquitylation of traf6 and subsequent activation of the tak1-p38/jnk pathway, which leads to apoptosis.
  Evidence (PMID 18922473; Homo sapiens, HEK-293 cell): We report here that TRAF6 is specifically required for the Smad-independent activation of JNK and p38 and its carboxyl TRAF homology domain physically interacts with TGF-² receptors

TGFBR1 up-regulates the activity of SMAD3 by phosphorylation at Ser423 (SPSIRCSsVS), Ser425 (SIRCSSVs).
  Evidence (PMID 19458083; Mus musculus, Mv1Lu cell, C2C12 cell): A major event leading to smad3 activation is the tgf-beta-induced, tbetari-mediated phosphorylation at two c-terminal serine residues, ser-423 and ser-425, which triggers dissociation of smad3 from its receptors to form a complex with smad4 and accumulate in the nucleus
  Evidence (PMID 19458083; Mus musculus, Mv1Lu cell, C2C12 cell): A major event leading to Smad3 activation is the TGF-beta-induced, TbetaRI-mediated phosphorylation at two C-terminal serine residues, Ser-423 and Ser-425, which triggers dissociation of Smad3 from its receptors to form a complex with Smad4 and accumulate in the nucleus
  Evidence (PMID 19701891; Homo sapiens): The binding of TGF‐β1 to its receptor complex activates the intracellular kinase domain of TGF‐βRII, which leads to the phosphorylation and activation of Smad2, Smad3 and Smad4 as well as non‐Smad proteins (Smad‐independent pathway)

SLC15A1 (Solute carrier family 15 member 1) up-regulates the activity of muramyl dipeptide (small molecule) by binding.
  Evidence (PMID 15521010; Homo sapiens, Caco-2/BBe cell): HPepT1 transports muralyl dipeptide (MDP), activating NF-kB.

TRIP6 (Thyroid receptor-interacting protein 6) up-regulates the activity of TRAF6 by binding.
  Evidence (PMID 34983535; Homo sapiens, THP-1 cell): Our results revealed that TRIP6 could enhance TRAF6 oligomerization and TRAF6 autoubiquitination through its interaction

SLC15A4 (Solute carrier family 15 member 4) up-regulates the activity of muramyl dipeptide (small molecule) by relocalization (indirect).
  Evidence (PMID 28450278; Homo sapiens, HEK-293-TrkB cell): SLC15A4 regulate MDP transport via bacterial ligands internalized endosomes.

ZNRF4 (E3 ubiquitin-protein ligase ZNRF4) destabilizes RIPK2 by ubiquitination.
  Evidence (PMID 28656966; Homo sapiens): Collectively, ZNRF4 degrades RIP2 protein by targeting the RIP2CARD domain in an E3-ubiquitin ligase activity dependent manner. Here we show that ZNRF4 induces K48-linked ubiquitination of RIP2 and promotes RIP2 degradation.

LUBAC (complex: RNF31, RBCK1) up-regulates the activity of RIPK2 by polyubiquitination at Lys61 (PLLDSERkDVLREAE).
  Evidence (PMID 33935757; Homo sapiens, epithelial stem cell): RIPK2 is subjected to N-terminal methionine (Met1)-linked polyubiquitination by LUBAC after the interaction between RIPK2 and XIAP. Thus, K63-linked polyubiquitination and recruitment of LUBAC are indispensable steps for NF-κB activation by RIPK2.

PKA (protein family: PRKACA, PRKACG, PRKACB) destabilizes ATG16L1 by phosphorylation at Ser268 (SRAATRRsVSSFPVP).
  Evidence (PMID 31580256; in vitro): PKA phosphorylates ATG16L1α at Ser268 and ATG16L1β at Ser269, driving phosphorylation-dependent degradation of ATG16L1 protein.

PKA (protein family) down-regulates the activity of GSK3B by phosphorylation at Ser9 (SGRPRTTsFAESCKP).
  Evidence (PMID 26088133): Interestingly, GSK3beta can be released from the multienzyme complex in response to PKA phosphorylation on serine 9, which suppresses GSK3beta activity.

PKA (protein family) up-regulates the activity of CREB1 by phosphorylation at Ser119 (EILSRRPsYRKILND).
  Evidence (PMID 8386317; Homo sapiens): CREB is phosphorylated on Ser133 by PKA (protein kinase A), promoting the recruitment of the co-activator proteins CBP (CREB-binding protein) and p300; this has been proposed to increase the transcription of CREB-dependent genes.

hsa-mir-483-3p (microRNA) represses the expression of STAT3 by post transcriptional regulation.
  Evidence (PMID 33546665; Homo sapiens, U2-OS cell): Mechanistically, miR-483 specifically targeted the 3' untranslated region (3'UTR) of STAT3 and repressed its expression.

hsa-miR-150-5p (microRNA) represses the expression of RIPK2 by post transcriptional regulation.
  Evidence (PMID 26391398; Mus musculus, RAW-264.7 cell): MiR-150 was identified as the Ac 2 PIM-sensitive miRNAs that targeted RIP2. Furthermore, macrophages transfected with specific miR-150 inhibitors either failed to reduce RIP2 expression and in the presence of Ac 2 PIM

hsamir7085p (microRNA) represses the expression of IKBKG by post transcriptional regulation.
  Evidence (PMID 25623956; Homo sapiens, human aortic endothelial cell): Transfection of endothelial cells with pre-miR-708 reduced IKK-γ protein levels compared to control groups.

hsa-mir-149-5p (microRNA) represses the expression of XIAP by post transcriptional regulation.
  Evidence (PMID 29731888; Homo sapiens, HO-8910PM): XIAP was identified as a direct target gene of miR-149 in ovarian cancer cells. It was further shown that XIAP expression was upregulated in ovarian cancer tissues and cell lines, while it was negatively correlated with miR-149 in these tissues and cells.

hsa-mir-519d-3p (microRNA) represses the expression of XIAP by post transcriptional regulation.
  Evidence (PMID 24790458; Homo sapiens, A2780/CDDP cell): Overexpression of miR-519d reduced XIAP expression at both the protein and mRNA levels.

hsa-miR-20b-5p (microRNA) represses the expression of STAT3 by post transcriptional regulation.
  Evidence (PMID 36157880; Mus musculus, BTO:0006483): MiR-20b is a downregulated miRNA that suppresses Th17 differentiation and reduces the severity of autoimmune inflammatory response by targeting ROR γ t and STAT3

hsa-miR-451a (microRNA) represses the expression of IL6R by post transcriptional regulation.
  Evidence (PMID 25623956; Homo sapiens, human aortic endothelial cell): Transfection of endothelial cells with pre-miR-451 reduced the protein and mRNA levels of IL-6R, compared to control groups.

hsa-miR-106a-5p (microRNA) represses the expression of STAT3 by post transcriptional regulation.
  Evidence (PMID 36157880; Mus musculus, BTO:0006483): Interestingly, MiR-106a has been reported to be a downregulated miRNA that suppresses Th17 differentiation and reduces the severity of autoimmune inflammatory response by targeting ROR γ t and STAT3

hsa-mir-186-5p (microRNA) represses the expression of XIAP by post transcriptional regulation.
  Evidence (PMID 30816481; Homo sapiens, cardiomyocyte cell line): The dual luciferase reporter gene experiment found that miR-186-5p could directly combine with the 3'-UTR of XIAP mRNA and further inhibit XIAP expression directly.

hsa-mir-431-5p (microRNA) represses the expression of XIAP by post transcriptional regulation.
  Evidence (PMID 33023644; Homo sapiens, fibroblast-like synoviocyte): MiR-431-5p directly targeted XIAP in RA FLS and showed an inverse correlation with XIAP levels in synovial tissues. Notably, XIAP silencing partially reversed the effects of miR-431-5p inhibition in RA FLS.

hsa-mir-98-5p (microRNA) represses the expression of CHUK by post transcriptional regulation.
  Evidence (PMID 25623956; Homo sapiens, human aortic endothelial cell): Transfection of endothelial cells with pre-miR-98 reduced CHUK levels, compared to control groups.

hsa-mir-146a-5p (microRNA) represses the expression of IRAK1 by post transcriptional regulation.
  Evidence (PMID 25623956; Homo sapiens, human aortic endothelial cell): MiR-146a has anti-inflammatory action by directly targeting IRAK to inhibit NF-κB signaling, which exerts negative feedback control on the biogenesis of this miR.

hsa-mir23a3p (microRNA) represses the expression of XIAP by post transcriptional regulation.
  Evidence (PMID 29113338; Homo sapiens, MCF-7 cell): Forced expression of miR-23a significantly reduced XIAP expression and promoted autophagy, whereas down-regulation of miR-23a increased XIAP expression and suppressed autophagy in breast cancer cells. XIAP was confirmed as a direct target of miR-23a by a reporter assay using the 3'UTR of XIAP

hsa-miR-143-3p (microRNA) represses the expression of MAP3K7 by post transcriptional regulation.
  Evidence (PMID 26391398; Mus musculus, RAW-264.7 cell): To establish that Map3k7 is a true target of miR-143, we used classical luciferase assays on the 3'-UTR. Consistent with previous findings, Ac 2 PIM mimetics, or co-treatment of Ac 2 PIM with MDP or transfection with miR-143 (in the case of Map3k7) significantly reduced luciferase activity on the 3'-UTR of Map3k7 WT

muramyl dipeptide (small molecule) up-regulates the activity of NOD2 by binding.
  Evidence (PMID 23275943; Homo sapiens, HT-29 cell): MDP can activate several immune signaling pathways, including the NOD2-dependent pathway, through a specific interaction between NOD2 and MDP, resulting in nuclear factor-κB (NF-κB) activation.

muramyl dipeptide (small molecule) up-regulates the activity of TLR2 by binding.
  Evidence (PMID 38510686; Homo sapiens, colonic epithelial cell): The bacterial cell wall MDP (PGN) is a well-established Toll-like receptor 2 (TLR2) ligand, as demonstrated by the fact that TLR2-deficient mice display defective proinflammatory cytokine responses against PGN.

CHUK down-regulates NfKb-p65/p50 (complex) by phosphorylation.
  Evidence (PMID 10469655; Homo sapiens): All residues of p105 phosphorylated by ikka are c-terminal; the major phosphorylation region contains three serines (ser923; ser927;ser932) and two threonines (thr927 and thr391).

CHUK down-regulates FOXO (protein family) by phosphorylation at Ser644 (GLDFNFDsLISTQNV); acting in IKK-complex.
  Evidence (PMID 15084260; Homo sapiens, breast cancer cell): Ikappab kinase promotes tumorigenesis through inhibition of forkhead foxo3a. The tnf treatment of ht-29 cells increased ikk-dependent foxo3 ser644 phosphorylation.

CHUK up-regulates the activity of TP53 by phosphorylation at Ser20 (PLSQETFsDLWKLLP).
  Evidence (PMID 23343355; Homo sapiens): In the nucleus, IKKalpha enhances p53 mediated GADD45 and BAD gene expressions by phosphorylating p53 at Ser20 and stabilizing p53 protein levels , leading to the induction of apoptosis in response to ROS exposure. PKC-activated nuclear IκB kinaseα promotes the stability of p53 protein and mediates reactive oxygen species-induced apoptosis [ ].

CHUK destabilizes NFKBIA by phosphorylation at Ser36 (RHDSGLDsMKDEEYE), Ser32 (LLDDRHDsGLDSMKD); acting in IKK-complex.
  Evidence (PMID 9346241; Homo sapiens, HeLa cell): We described the purification of a 900 kda protein kinase complex, the ikb kinase (ikk), that phosphorylates ikbalfa and ikbbeta at the sites that mediate their ubiquitination and degradation

CHUK destabilizes NFKB1 by phosphorylation at Ser932 (CDSGVETsFRKLSFT), Ser927 (DSDSVCDsGVETSFR), Ser923 (DELRDSDsVCDSGVE), Thr931 (VCDSGVEtSFRKLSF); acting in IKK-complex; target in NfKb-p65/p50.
  Evidence (PMID 10469655; Homo sapiens, HeLa cell): All residues of p105 phosphorylated by ikka are c-terminal; the major phosphorylation region contains three serines (ser923; ser927;ser932) and two threonines (thr927 and thr391).
  Evidence (PMID 11297557; Mus musculus, NIH-3T3 cell): The i b kinase (ikk) complex rapidly phosphorylates nf- b1 p105 on serine 927 in the pest region romashkova et al. demonstrated that akt binds to and activates inhibitor of kappa b kinase-alfa (ikkalfa), which in turn phosphorylates and thereby promotes the degradation of the inhibitory cofactor of nf-kb, i-kb the scf-betatrcp complex is responsible for the ubiquitination of p100 and p105 following their phosphorylation by ikk.

CHUK up-regulates the activity of IKBKB by phosphorylation at Ser177 (AKELDQGsLCTSFVG), Ser181 (DQGSLCTsFVGTLQY).
  Evidence (PMID 10022904; in vitro): Our data indicate that IKKα stimulates IKKβ kinase activity for the IκBα substrate. Finally, we demonstrate that IKKα can phosphorylate IKKβ in in vitro kinase assays.

MAP3K7 (Mitogen-activated protein kinase kinase kinase 7) up-regulates the activity of MAP3K7 by phosphorylation at Ser192 (HMTNNKGsAAWMAPE), Thr178 (LKICDFGtACDIQTH), Thr184 (GTACDIQtHMTNNKG), Thr187 (CDIQTHMtNNKGSAA).
  Evidence (PMID 10702308; Homo sapiens): A mutant of TAK1 that lacks kinase activity is not phosphorylated either following IL-1 treatment or when coexpressed with TAB1, indicating that TAK1 phosphorylation is due to autophosphorylation. Furthermore, mutation to alanine of a conserved serine residue (Ser-192) in the activation loop between kinase domains VII and VIII abolishes both phosphorylation and activation of TAK1. These results suggest that IL-1 and ectopic expression of TAB1 both activate TAK1 via autophosphorylation of Ser-192.
  Evidence (PMID 20538596; in vitro): Analyses of phosphorylation site mutants of the activation segment indicate that autophosphorylation of Ser-192 precedes TAB1 phosphorylation and is followed by sequential phosphorylation of Thr-178, Thr-187, and finally Thr-184. Finally, we present a model for the chronological order of events governing TAB1-induced TAK1 autoactivation.

MAP3K7 up-regulates the activity of NfKb-p65/p50 (complex) (indirect).
  Evidence (PMID 9480845; Homo sapiens): Overexpression of tak1 together with its activator protein, tak1 binding protein 1 (tab1), induced the nuclear translocation of nf-kappa b p50/p65 heterodimer accompanied by the degradation of i kappa b alpha and i kappa b beta, and the expression of kappa b-dependent reporter gene...[]...These Results suggest that tak1 induces nf-kappa b activation through a novel nik-independent signaling pathway

MAP3K7 up-regulates the activity of IKBKG by binding; target in IKK-complex.
  Evidence (PMID 20038579; Homo sapiens): This result suggests that ikkgamma/nemo binds to the polyubiquitinated tak1.

MAP3K7 up-regulates the activity of TAB1 by phosphorylation at Ser457 (TQSSSSSsDGGLFRS), Ser453 (TNTHTQSsSSSSDGG), Ser456 (HTQSSSSsSDGGLFR), Ser452 (STNTHTQsSSSSSDG).
  Evidence (PMID 22216226; Homo sapiens, HEK-293 cell): We identified amino acids (aa) 452/453 and 456/457 of TAB1 as novel sites phosphorylated by TAK1 as well as by p38 MAPK in intact cells as well as in vitro.

MAP3K7 up-regulates the activity of IKBKB by phosphorylation at Ser177 (AKELDQGsLCTSFVG), Ser181 (DQGSLCTsFVGTLQY); target in IKK-complex.
  Evidence (PMID 19632174; Homo sapiens): Tak1 become activated and then phosphorylates and activates ikk2 which in turn now phosphorylates ikba, marking it for k48-ubiquitination and proteasomal degradation. tak1 kinase complex phosphorylates and activates ikk in a manner that depends on traf6 and ubc13-uev1a our studies suggests that tak1_ acts as an upstream activating kinase for ikkbeta.
  Evidence (PMID 11460167; Homo sapiens): Tak1 become activated and then phosphorylates and activates ikk2 which in turn now phosphorylates ikba, marking it for k48-ubiquitination and proteasomal degradation. tak1 kinase complex phosphorylates and activates ikk in a manner that depends on traf6 and ubc13-uev1a our studies suggests that tak1_ acts as an upstream activating kinase for ikkbeta.

MAP3K7 up-regulates the activity of MAP2K4 by phosphorylation.
  Evidence (PMID 9278437; Homo sapiens): Mitogen-activated protein kinase kinase 4 (mkk4)/stress-activated protein kinase/extracellular signal-regulated kinase (sek1), a dual-specificity kinase that phosphorylates and activates jnk, synergized with tak1 in activating jnk.Taken together, these results identify TAK1 as a regulator in the HPK1 --> TAK1 --> MKK4/SEK1 --> JNK kinase cascade and indicate the involvement of JNK in the TGF-beta signaling pathway.

MAP3K7 up-regulates the activity of IKK-complex (complex) by phosphorylation.
  Evidence (PMID 21232017; Homo sapiens): Tak1 become activated and then phosphorilates and activates ikk2 whic in turn now phosphorylates ikba, marking it for k48-ubiquitination and proteasomal degradation.
  Evidence (PMID 21133840; Homo sapiens): RIP-1 recruitment of MEKK-3 and transforming growth factor-beta (TGFbeta)-activated kinase (TAK1) subsequently activates the IKK (inhibitor of κB kinase) complex

MAP3K7 increases the expression of NFKB1 by transcriptional regulation (indirect).
  Evidence (PMID 9480845; Homo sapiens, HeLa cell): These results suggest that tak1 induces nf-kappa b activation through a novel nik-independent signaling pathway.

MAP3K7 up-regulates the activity of MAP2K3 by phosphorylation.
  Evidence (PMID 21902831; Homo sapiens, myoblast): TAK1 can phosphorylate and activate MAP kinase kinase 3/6 (MKK3/6), and numerous studies have demonstrated a requirement for MKK3/6 activity in the initiation of myoblast differentiation, again in a p38-dependent manner.
  Evidence (PMID 17299140; Mus musculus): Taken together, our data indicate that TAK1 and TAB1 play a pivotal role as upstream signal transducers activating the MKK3-p38 MAPK signaling cascade that leads to the induction of type I collagen expression by TGF-beta(1). In addition, our findings also suggest that TAK1 has a novel function in regulation of the steady-state protein levels of MKK3 and p38 MAPK.

MAP3K7 up-regulates IKK-complex (complex) by phosphorylation.
  Evidence (PMID 11460167; Homo sapiens): Tak1 kinase complex phosphorylates and activates ikk in a manner that depends on traf6 and ubc13-uev1a

MAP3K7 up-regulates the activity of MAP2K6 by phosphorylation.
  Evidence (PMID 11460167; Homo sapiens): The activity of tak1 to phosphorylate mkk6, which activates the jnk-p38 kinase pathway, is directly regulated by k63-linked polyubiquitination
  Evidence (PMID 21902831; Homo sapiens): Tak1 can phosphorylate and activate map kinase kinase 3/6 (mkk3/6), and numerous studies have demonstrated a requirement for mkk3/6 activity in the initiation of myoblast differentiation, again in a p38-dependent manner.

MAP3K7 up-regulates the activity of MAP2K7 by phosphorylation.
  Evidence (PMID 21552290; Homo sapiens): TAK1 also phosphorylates and activates MKK6 and MKK7, leading to the activation of p38 and JNK kinase pathways, which may also contribute to disease pathogenesis (
  Evidence (PMID 17110930; Homo sapiens, HEK-293 cell): Upon TNFα stimulation, MEKK1, ASK1, and TAK1 phosphorylate and activate MKK7, which in turn activates JNK

MAP3K7 destabilizes NFKBIA (indirect).
  Evidence (PMID 9480845; Homo sapiens, HeLa cell): Overexpression of tak1 together with its activator protein, tak1 binding protein 1 (tab1), induced the nuclear translocation of nf-kappa b p50/p65 heterodimer accompanied by the degradation of i kappa b alpha and i kappa b beta, and the expression of kappa b-dependent reporter gene.

RIPK2 (Receptor-interacting serine/threonine-protein kinase 2) up-regulates the activity of IKBKG (indirect); target in IKK-complex.
  Evidence (PMID 16493424; Homo sapiens): In the case of NOD2, activation of RICK leads to K63 (Lys63)-linked polyubiquitylation of IKKgamma, the scaffold of the inhibitor of NF-kappaB (IkappaB)-kinase complex (the IKK complex), which also consists of IKKalpha and IKKbeta. This is followed by the phosphorylation of IKKbeta, as well as the phosphorylation of IkappaB and the release of nuclear factor-kappaB (NF-kappaB) for translocation to the nucleus. So, in activating the IKK complex, RICK either activates an E3 ubiquitin ligase that promotes K63-linked polyubiquitylation or inhibits an enzyme (such as cylindromatosis protein, CYLD) that de-ubiquitylates proteins that are modified with K63-linked polyubiquitin, so RICK does not require its own kinase activity for this function.

RIPK2 up-regulates the activity of TRAF6 by binding.
  Evidence (PMID 33935757; Homo sapiens, intestine-407 cell): Binding of bacterial MDP or viral RNA to NOD2 results in the association of RIPK2 with TRAF6 and subsequent activation of TRAF6.

RIPK2 up-regulates the activity of RIPK2 by phosphorylation at Ser176 (KWRMMSLsQSRSSKS).
  Evidence (PMID 16824733; Homo sapiens): In summary, our results indicate that s176 is a regulatory autophosphorylation site for rip2 and that s176 phosphorylation can be used to monitor the activation state of rip2.

RIPK2 up-regulates the activity of MAP2K7 by phosphorylation.
  Evidence (PMID 35115556; Homo sapiens): Collectively, the results suggest that RIPK2 binds to and activates MKK7. Radioactive in vitro kinase assay showed that RIPK2 can directly phosphorylate kinase-dead (K149A) MKK7 (Fig.  xref ).

RPS6KA5 (Ribosomal protein S6 kinase alpha-5) up-regulates CREB1 by phosphorylation at Ser119 (EILSRRPsYRKILND).
  Evidence (PMID 9687510; Homo sapiens, HeLa cell): Msk1 is localized in the nucleus of unstimulated or stimulated cells, and phosphorylates creb at ser133_ .MSK1 Is activated in vitro by mapk2/erk2 or sapk2/p38. Endogenous msk1 is activated in 293 cells by either growth factor/phorbol ester stimulation, or by exposure to uv radiation, and oxidative and chemical stres msk was the kinase responsible for phosphorylation of the transcription factor creb in response to tcr stimulation. Pka, ca2+-calmodulin-dependent kinase iv (camkiv), msk, p70s6k and rsk phosphorylate creb.

RPS6KA5 up-regulates NfKb-p65/p50 (complex) by phosphorylation.
  Evidence (PMID 12628924; Homo sapiens): Transcriptional activation of the nf-kappab p65 subunit by mitogen- and stress-activated protein kinase-1 (msk1)mutational analysis of p65 revealed ser276 as a target for phosphorylation and transactivation in response to tnf. Moreover, we identified msk1 as a nuclear kinase for p65, since msk1 associates with p65 in a stimulus-dependent way and phosphorylates p65 at ser276.

RPS6KA5 up-regulates STAT3 by phosphorylation at Ser727 (NTIDLPMsPRTLDSL).
  Evidence (PMID 12763138; Homo sapiens): The stat3-mediated transactivation was reduced by blocking the stat3 serine phosphorylation with the mek inhibitor u0126 or by expression of kinase-inactive msk1.
  Evidence (PMID 20626350; Homo sapiens): Msk (mitogen- and stress-activated kinase) 1 and 2 can directly phosphorylate and activate transcription factors such as creb, atf1, the nf- b isoform p65 and stat (signal transducer and activator of transcription) 1 and 3

RPS6KA5 up-regulates the activity of RPS6KA5 by phosphorylation at Ser381 (GYSFVAPsILFKRNA), Ser212 (DETERAYsFCGTIEY), Ser376 (EKLFQGYsFVAPSIL).
  Evidence (PMID 15568999; Homo sapiens): Msk1 can autophosphorylate on at least six sites: ser-212, ser-376, ser-381, ser-750, ser-752 and ser-758. Of these sites, the n-terminal t-loop residue ser-212 and the 'hydrophobic motif' ser-376 are phosphorylated by the c-terminal kinase domain of msk1, and their phosphorylation is essential for the catalytic activity of the n-terminal kinase domain of msk1 and therefore for the phosphorylation of msk1 substrates in vitro.

Genes: AIFM2, AKT1, AKT2, AKT3, ATG12, ATG16L1, ATG5, BIRC3, CASP1, CCL2, CHUK, CLIP1, CREB1, EP300, FOXO1, FOXO3, FOXO4, FOXO6, GSK3B, IFNG, IKBKB, IKBKG, IL1B, IL1R1, IL6, IL6R, IL6ST, IRAK1, IRF3, IRF4, ITCH, JAK1, JUN, MAP2K3, MAP2K4, MAP2K6, MAP2K7, MAP3K7, MAPK10, MAPK11, MAPK12, MAPK13, MAPK14, MAPK3, MAPK8, MAPK9, MYD88, NFKB1, NFKBIA, NLRP3, NOD2, NOS2, NOTCH2, PELI3, PRKACA, PRKACB, PRKACG, PYCARD, RBCK1, RELA, RIPK2, RNF31, RPS6KA5, SLC15A1, SLC15A4, SMAD2, SMAD3, STAT3, TAB1, TAB2, TBK1, TGFBR1, TICAM1, TICAM2, TIRAP, TLR2, TLR4, TNF, TP53, TRAF6, TRIP6, XIAP, ZNRF4